Complex: Eukaryotic translation initiation factor 4F complex, variant TIF4632
Organism: Saccharomyces cerevisiae S288C
Complex Portal accession: CPX-431
Also called: eIF-4F complex; eIF4F complex; IF-4F complex; IF4F complex
Assembly: Heterotrimer

Binds the 5-prime cap of messenger RNAs to recruit mRNA to the ribosome during translation initiation. During cap-dependent translation, eIF4G2 (TIF4632) brings the 5' end of the mRNA in proximity with the helicase eIF4A (TIF1,TIF2) through interactions with eIF4E (CDC33). Facilitates 48S pre-initiation complex formation through interaction with eIF3 (CPX-1831) in the 43S pre-initiation complex. The relatively weak helicase activity of eIF4A is presumed to be required for unwinding mRNA secondary structures. The poly(A) binding protein PAB1 can bind to eIF4G2 act to stimulate cap-dependent translation initiation, even in the absence of a poly(A) tail.

Gene Ontology: regulation of translational initiation (GO:0006446); RNA 7-methylguanosine cap binding (GO:0000340); RNA helicase activity (GO:0003724); translation initiation factor activity (GO:0003743); eukaryotic translation initiation factor 4F complex (GO:0016281); RNA-dependent ATPase activity (GO:0008186); ATP binding (GO:0005524); ribosome (GO:0005840)

Components:
CDC33 (Eukaryotic translation initiation factor 4E, UniProt P07260), 1 copy
TIF1 (ATP-dependent RNA helicase eIF4A, UniProt P10081), 1 copy
TIF4632 (Eukaryotic initiation factor 4F subunit p130, UniProt P39936), 1 copy

EC: 3.6.4.13
Evidence: biological system reconstruction evidence based on inference from background scientific knowledge used in manual assertion (ECO:0005547)
References: PMID 10409745, PMID 1502180